A KEGG ortholog group

Functional classification:
  KEGG Orthology (KO) > Brite Hierarchies > Protein families: genetic information processing > Membrane trafficking
  Membrane trafficking > Others > Rho GTPase associated proteins > Rho GTPase-activating proteins

Name of this ortholog: Rho GTPase-activating protein 45
KEGG ortholog K26415
Symbol: ARHGAP45

Genes in model organisms:
  Homo sapiens (human): ARHGAP45
  Mus musculus (house mouse): Arhgap45
  Caenorhabditis elegans (nematode): spv-1
  Rattus norvegicus (rat): Arhgap45
  Danio rerio (zebrafish): arhgap45b, arhgap45a

Cross-references:
  GO: 0005096

References:
  de Kreuk BJ et al. The human minor histocompatibility antigen 1 is a RhoGAP. PLoS One 8:e73962 (2013) doi:10.1371/journal.pone.0073962
